Pathway: peptidoglycan biosynthesis
Organism: Brucella suis (strain ATCC 23445 / NCTC 10510)

Class: Cell wall biogenesis

Member: Phospho-N-acetylmuramoyl-pentapeptide-transferase, gene mraY (BSUIS_A1486), UniProt B0CHM3, EC 2.7.8.13
  UDP-N-acetyl-alpha-D-muramoyl-L-alanyl-gamma-D-glutamyl-meso-2,6-diaminopimeloyl-D-alanyl-D-alanine + di-trans,octa-cis-undecaprenyl phosphate = di-trans,octa-cis-undecaprenyl diphospho-N-acetyl-alpha-D-muramoyl-L-alanyl-D-glutamyl-meso-2,6-diaminopimeloyl-D-alanyl-D-alanine + UMP [RHEA:28386]
  Cofactors: Mg(2+)
  Location: Cell inner membrane; Multi-pass membrane protein
  Evidence for the pathway: by sequence model
Member: UDP-N-acetylglucosamine 1-carboxyvinyltransferase, gene murA (BSUIS_A0277), UniProt B0CJN2, EC 2.5.1.7
  phosphoenolpyruvate + UDP-N-acetyl-alpha-D-glucosamine = UDP-N-acetyl-3-O-(1-carboxyvinyl)-alpha-D-glucosamine + phosphate [RHEA:18681]
  Location: Cytoplasm
  Function: Cell wall formation. Adds enolpyruvyl to UDP-N-acetylglucosamine.
  Evidence for the pathway: by sequence model
Member: UDP-N-acetylenolpyruvoylglucosamine reductase, gene murB (BSUIS_A1481), UniProt B0CHL8, EC 1.3.1.98
  UDP-N-acetyl-alpha-D-muramate + NADP(+) = UDP-N-acetyl-3-O-(1-carboxyvinyl)-alpha-D-glucosamine + NADPH + H(+) [RHEA:12248]
  Cofactors: FAD
  Location: Cytoplasm
  Evidence for the pathway: by sequence model
Member: UDP-N-acetylmuramate--L-alanine ligase, gene murC (BSUIS_A1482), UniProt B0CHL9, EC 6.3.2.8
  UDP-N-acetyl-alpha-D-muramate + L-alanine + ATP = UDP-N-acetyl-alpha-D-muramoyl-L-alanine + ADP + phosphate + H(+) [RHEA:23372]
  Location: Cytoplasm
  Evidence for the pathway: by sequence model
Member: UDP-N-acetylglucosamine--N-acetylmuramyl-(pentapeptide) pyrophosphoryl-undecaprenol N-acetylglucosamine transferase, gene murG (BSUIS_A1483), UniProt B0CHM0, EC 2.4.1.227
  di-trans,octa-cis-undecaprenyl diphospho-N-acetyl-alpha-D-muramoyl-L-alanyl-D-glutamyl-meso-2,6-diaminopimeloyl-D-alanyl-D-alanine + UDP-N-acetyl-alpha-D-glucosamine = di-trans,octa-cis-undecaprenyl diphospho-[N-acetyl-alpha-D-glucosaminyl-(1->4)]-N-acetyl-alpha-D-muramoyl-L-alanyl-D-glutamyl-meso-2,6-diaminopimeloyl-D-alanyl-D-alanine + UDP + H(+) [RHEA:31227]
  Location: Cell inner membrane; Peripheral membrane protein; Cytoplasmic side
  Evidence for the pathway: by sequence model
Member: Glutamate racemase, gene murI (BSUIS_A1243), UniProt B0CGZ3, EC 5.1.1.3
  L-glutamate = D-glutamate [RHEA:12813]
  Evidence for the pathway: by sequence model
